Caption: DCs play an important role in inducing the differentiation of Th17 cells through the TLR9 effector pathway that upregulates the Notch ligand dll4. In vivo granuloma formation induced by BCG/Mycobacterium Ag demonstrates larger granuloma formation in Tlr9–/– mice with decreased numbers of Th17 cells and mDCs in the lungs when compared with lung granulomas from WT mice. Further, Tlr9–/– mice showed an increase in IL-10 with a concomitant decrease in Th17 cell–related cytokines (IL-17, IL-6, IL-21, IL-23, and TNF-α) and a decrease in the levels of the chemokines CCL20 and CCL22, important for DC migration, compared with levels in WT mice. The decreased expression of dll4 and the perturbation of the indicated cytokine and chemokine expression levels led to the abrogation of the Th17 phenotype in the Tlr9–/– mice with the concomitant increase in granuloma size. Accompanying these phenomena, there was a decrease in Th17 cells and mDCs in the lungs of Tlr9–/– mice and an increase in lung macrophages. L, lymphocyte; M, macrophage.
Paper: TLR9 regulates the mycobacteria-elicited pulmonary granulomatous immune response in mice through DC-derived Notch ligand delta-like 4. Toshihiro Ito, et al. J Clin Invest. 2009 Jan 5;119(1):33-46. PMC2613456, F9
Pathway figure: TLR9 regulates the mycobacteria-elicited pulmonary granulomatous immune response in mice through DC-derived Notch ligand delta-like 4
